Reaction: quinidine + NADP(+) = H(+) + 6'-Methoxycinchonan-9-one + NADPH
Mass and charge balanced.

The same reaction in each source database:
- KEGG: Quinidinone + NADPH + H+ <=> Quinidine + NADP+

Names: quinidinone:NADPH oxidoreductase

Source identifiers: KEGG R08494
MetaNetX MNXR150296
